Foxg1 (forkhead box G1)
Mus musculus, TRRUST v2

Content: regulatory links found by sentence-based text mining and checked by hand

Repressed targets (8):
- Dmrta1 (doublesex and mab-3 related transcription factor like family A1): PMID 23523356
- Eya2 (EYA transcriptional coactivator and phosphatase 2): PMID 23523356
- Cdkn1a (cyclin dependent kinase inhibitor 1A): PMID 18005957, 19270157
- Cdkn2b (cyclin dependent kinase inhibitor 2B): PMID 11387330
- Dmrt3 (doublesex and mab-3 related transcription factor 3): PMID 23523356
- Serpine1 (serine (or cysteine) peptidase inhibitor, clade E, member 1): PMID 11387330
- Ebf2 (early B cell factor 2): PMID 23523356
- Ebf3 (early B cell factor 3): PMID 23523356
